An enzyme

Reaction
  CDP-alpha-D-abequose + alpha-D-Man-(1->4)-alpha-L-Rha-(1->3)-alpha-D-Gal-PP-Und = CDP + alpha-D-Abe-(1->3)-alpha-D-Man-(1->4)-alpha-L-Rha-(1->3)-alpha-D-Gal-PP-Und

Reactions in KEGG
  CDP-abequose + alpha-D-Mannosyl-(1->4)-alpha-L-rhamnosyl-(1->3)-alpha-D-galactosyl-diphosphoundecaprenol <=> CDP + alpha-D-Abequosyl-(1->3)-alpha-D-mannosyl-(1->4)-alpha-L-rhamnosyl-(1->3)-alpha-D-galactosyl-diphosphoundecaprenol (R04581)

Substrates
  CDP-alpha-D-abequose; alpha-D-Man-(1->4)-alpha-L-Rha-(1->3)-alpha-D-Gal-PP-Und

Products
  CDP; alpha-D-Abe-(1->3)-alpha-D-Man-(1->4)-alpha-L-Rha-(1->3)-alpha-D-Gal-PP-Und

The enzyme described above: CDP-abequose:alpha-D-Man-(1->4)-alpha-L-Rha-(1->3)-alpha-D-Gal-PP-Und alpha-1,3-abequosyltransferase
EC 2.4.1.60
Class: Transferases > Glycosyltransferases > Hexosyltransferases
Systematic name: CDP-alpha-D-abequose:alpha-D-mannopyranosyl-(1->4)-alpha-L-rhamnopyranosyl-(1->3)-alpha-D-galactopyranosyl-diphospho-ditrans,octacis-undecaprenol 3III-alpha-abequosyltransferase (configuration retaining)
Also called: wbaV (gene name); rfbV (gene name); trihexose diphospholipid abequosyltransferase; abequosyltransferase (ambiguous); CDP-alpha-D-abequose:Man(alpha1->4)Rha(alpha1->3)Gal(beta-1)-diphospholipid D-abequosyltransferase

Comment
  The enzyme from Salmonella participates in the biosynthesis of the repeat unit of O antigens produced by strains that belong to the A, B and D1-D3 groups. The enzyme is able to transfer abequose, paratose, or tyvelose, depending on the availability of the specific dideoxyhexose in a particular strain.

Orthologs
  O-antigen biosynthesis alpha-1,3-abequosyltransferase (rfbV, wbaV, K13005)

History
  EC 2.4.1.60 created 1972, modified 2012, modified 2021

References
  Osborn MJ and Weiner IM. Biosynthesis of a bacterial lipopolysaccharide. VI. Mechanism of incorporation of abequose into the O-antigen of Salmonella typhimurium. J Biol Chem 243:2631-9 (1968) PMID:4297268
  Liu D et al. Transferases of O-antigen biosynthesis in Salmonella enterica: dideoxyhexosyltransferases of groups B and C2 and acetyltransferase of group C2. J Bacteriol 177:4084-8 (1995) PMID:7541787
